MNXR195638: thymine,2-oxoglutarate:oxygen oxidoreductase (7-hydroxylating)

Reaction: 2-oxoglutarate + thymine + O2 = 5-hydroxymethyluracil + CO2 + succinate
Mass and charge balanced.
Compounds:
- 2-oxoglutarate (MNXM1368744; chebi:16810), C5H4O5, charge -2, SMILES O=C([O-])CCC(=O)C(=O)[O-]
- thymine (MNXM1369302; chebi:17821), C5H6N2O2, charge 0, SMILES CC1=CNC(=O)NC1=O
- O2 (MNXM735438; chebi:15379), O2, charge 0, SMILES O=O
- 5-hydroxymethyluracil (MNXM1368887; chebi:16964), C5H6N2O3, charge 0, SMILES O=C1NC=C(CO)C(=O)N1
- CO2 (MNXM13; chebi:16526), CO2, charge 0, SMILES O=C=O
- succinate (MNXM25; chebi:30031), C4H4O4, charge -2, SMILES O=C([O-])CCC(=O)[O-]
EC numbers: 1.14.11.6 (thymine dioxygenase)

The same reaction in each source database:
- KEGG R01412 (thymine,2-oxoglutarate:oxygen oxidoreductase (7-hydroxylating)): Thymine + 2-Oxoglutarate + Oxygen <=> 5-Hydroxymethyluracil + Succinate + CO2
- MetaCyc THYMINE-DIOXYGENASE-RXN: thymine + 2-oxoglutarate + dioxygen => 5-hydroxymethyluracil + succinate + CO2
- Rhea 10316: thymine + 2-oxoglutarate + O2 = 5-hydroxymethyluracil + succinate + CO2
